Octaketide bicyclic intermediate
KEGG compound C18353

## Properties
- Formula: C16H13O5R

## Reactions
- 7,9,12-Octaketide intermediate 3 <=> Octaketide bicyclic intermediate + H2O (R09305, EC 4.-.-.-)
- Octaketide bicyclic intermediate + NADPH + H+ <=> (S)-Chiral alcohol + NADP+ (R09306, EC 1.1.1.-)
- Octaketide bicyclic intermediate + NADPH + H+ <=> (R)-Chiral alcohol + NADP+ (R09309, EC 1.1.1.-)

## Pathways
- Biosynthesis of type II polyketide products (map01057)
- Metabolic pathways (map01100)
- Biosynthesis of secondary metabolites (map01110)

## Modules
- Type II polyketide backbone biosynthesis, acyl-CoA + malonyl-CoA => polyketide (M00778)
- Dihydrokalafungin biosynthesis, octaketide => dihydrokalafungin (M00779)

## Comment
- Generic compound in reaction hierarchy
- R = S-ACP or OH

## Cross-references
- PubChem: 124489027
- ChEBI: 81699
